Ortholog: microRNA 185
KEGG ortholog K17184
Symbol: MIR185

Functional classification:
KEGG Orthology (KO) > Brite Hierarchies > Protein families: signaling and cellular processes > Exosome
KEGG Orthology (KO) > Brite Hierarchies > RNA family > Non-coding RNAs
Exosome > Exosomal RNA > Exosomal RNA of melanoma cells
Non-coding RNAs > Small non-coding RNA > Micro RNA

Genes in model organisms:
Homo sapiens (human): MIR185
Mus musculus (house mouse): Mir185
Rattus norvegicus (rat): Mir185

References:
Qu F et al. MicroRNA-185 suppresses proliferation, invasion, migration, and tumorigenicity of human prostate cancer cells through targeting androgen receptor. Mol Cell Biochem 377:121-30 (2013) doi:10.1007/s11010-013-1576-z
